# TT1 regulon

Organism: Arabidopsis thaliana
Source: ATRM (Arabidopsis Transcriptional Regulatory Map)

Activated targets (1):
- BAN (AT1G61720), NAD(P)-binding Rossmann-fold superfamily protein: PMID 14555692, 12368498

Regulator gene: AT1G34790, C2H2 and C2HC zinc fingers superfamily protein
